MNXR150777: (3R)-3-hydroxyacyl-[acyl-carrier protein] hydro-lyase (trans-2-enoyl-[acyl-carrier protein]-forming)

Reaction: a trans-2-enoyl-[acyl-carrier protein] + H2O = (3R)-3-Hydroxyacyl-[acyl-carrier protein]
Not balanced or not checked.
Compounds:
- a trans-2-enoyl-[acyl-carrier protein] (MNXM162559; metacycM:TRANS-D2-ENOYL-ACP), C18H28N3O9PS*3, charge -1, SMILES [*]C/C=C/C(=O)SCCNC(=O)CCNC(=O)[C@H](O)C(C)(C)COP(=O)([O-])OC[C@H](N[*])C([*])=O
- H2O (WATER; mnx:WATER), H2O, charge 0, SMILES [H]O[H]
- (3R)-3-Hydroxyacyl-[acyl-carrier protein] (MNXM738486; keggC:C01271), C3H4O2S*2, charge 0, SMILES [*]SC(=O)C[C@@H]([*])O
EC numbers: 4.2.1.-; 4.2.1.59 (3-hydroxyacyl-[acyl-carrier-protein] dehydratase)

The same reaction in each source database:
- KEGG R10208 ((3R)-3-hydroxyacyl-[acyl-carrier protein] hydro-lyase (trans-2-enoyl-[acyl-carrier protein]-forming)): (3R)-3-Hydroxyacyl-[acyl-carrier protein] <=> trans-2,3-Dehydroacyl-[acyl-carrier protein] + H2O
